Cell Envelope Biosynthesis

Organism: Mycoplasma genitalium G37
Source: MgenCyc 16.0

Reactions in order:
1. ATP [c] + Dodecanoate (n-C12:0) [c] + holo acyl carrier protein [c] => AMP [c] + Dodecanoyl-ACP (n-C12:0ACP) [c] + diphosphate [c] (EC 6.2.1.20; Aas1)
   no enzyme is linked to this step in the database
2. ATP [c] + holo acyl carrier protein [c] + tetradecanoate (n-C14:0) [c] => AMP [c] + Myristoyl-ACP (n-C14:0ACP) [c] + diphosphate [c] (EC 6.2.1.20; Aas2)
   no enzyme is linked to this step in the database
3. ATP [c] + holo acyl carrier protein [c] + tetradecenoate (n-C14:1) [c] => AMP [c] + cis-tetradec-7-enoyl-[acyl-carrier protein] (n-C14:1) [c] + diphosphate [c] (EC 6.2.1.20; Aas3)
   no enzyme is linked to this step in the database
4. ATP [c] + Hexadecanoate (n-C16:0) [c] + holo acyl carrier protein [c] => AMP [c] + Palmitoyl-ACP (n-C16:0ACP) [c] + diphosphate [c] (EC 6.2.1.20; Aas4)
   no enzyme is linked to this step in the database
5. ATP [c] + Hexadecenoate (n-C16:1) [c] + holo acyl carrier protein [c] => AMP [c] + cis-hexadec-9-enoyl-[acyl-carrier protein] (n-C16:1) [c] + diphosphate [c] (EC 6.2.1.20; Aas5)
   no enzyme is linked to this step in the database
6. ATP [c] + holo acyl carrier protein [c] + octadecanoate (n-C18:0) [c] => AMP [c] + Octadecanoyl-ACP (n-C18:0ACP) [c] + diphosphate [c] (EC 6.2.1.20; Aas6)
   no enzyme is linked to this step in the database
7. ATP [c] + holo acyl carrier protein [c] + octadecenoate (n-C18:1) [c] => AMP [c] + cis-octadec-11-enoyl-[acyl-carrier protein] (n-C18:1) [c] + diphosphate [c] (EC 6.2.1.20; Aas7)
   no enzyme is linked to this step in the database
8. D-Glucose 1-phosphate [c] + hydrogen ion [c] + UTP [c] <=> diphosphate [c] + UDP-glucose [c] (EC 2.7.7.9; GalU1)
   enzyme: UTP-glucose-1-phosphate uridylyltransferase (irreversible), encoded by UTP-glucose-1-phosphate uridylyltransferase (MG_453); located in c
9. UDP-galactose [c] => UDP-D-galacto-1,4-furanose [c] (EC 5.4.99.9; Glf)
   enzyme: FAD reductase, encoded by UDP-galactopyranose mutase (MG_137); cofactors: flavin adenine dinucleotide, oxidized; located in c

Genes (2): UTP-glucose-1-phosphate uridylyltransferase, UDP-galactopyranose mutase

Identifier: ENVELOPE_BIOSYNTHESIS
Pathway class: Pathway
